regulatory protein TypA (typA, PA5117); also called bipA

Organism: Pseudomonas aeruginosa PAO1
Location: Cytoplasmic Membrane
General function: cell adhesion involved in single-species biofilm formation, positive regulation of protein secretion, protein secretion by the type III secretion system, cellular response to antibiotic, bacterial-type flagellum-dependent swarming motility
Specific function: GTP binding, GTPase activity

Gene Ontology:
Function: GTP binding; GTPase activity
Process: cell adhesion involved in single-species biofilm formation; positive regulation of protein secretion; protein secretion by the type III secretion system; cellular response to antibiotic; bacterial-type flagellum-dependent swarming motility